Amiodarone
Oryctolagus cuniculus, Comparative Toxicogenomics Database, MeSH D000638

Amiodarone results in decreased activity of protein:
- HCN4 (PMID 19498275)

Effects on cell and tissue processes:
- ADM2 protein inhibits the reaction [Amiodarone results in increased apoptotic process], in Ear, Veins (PMID 34434487)
- Amiodarone results in increased apoptotic process, in Ear, Veins (PMID 34434487)
- Amiodarone results in decreased cardiac muscle contraction, in Heart Ventricles (PMID 7532747)
- ADM2 protein inhibits the reaction [Amiodarone results in increased leukocyte migration involved in inflammatory response], in Ear, Veins (PMID 34434487)
- Amiodarone results in increased leukocyte migration involved in inflammatory response, in Ear, Veins (PMID 34434487)
